Beta-cleaved-soluble-APP (cpd22463) in ModelSEED biochemistry

Synonyms: a beta-cleaved soluble APP peptide

MetaCyc Beta-cleaved-soluble-APP

Formed in:
- Beta-amyloid-precursor-proteins <=> Beta-cleaved-C-terminal-APP-Peptide + Beta-cleaved-soluble-APP (rxn22057, EC 3.4.23.45)
- H2O + Beta-amyloid-precursor-proteins <=> Beta-cleaved-C-terminal-APP-Peptide + Beta-cleaved-soluble-APP (rxn47683, EC 3.4.23.45, 3.4.23.46)